Organism: Homo sapiens
Source: CORUM
Cell line: HEK293T cells
Purification: anti tag coimmunoprecipitation
Reference: PMID 16449650

Subunits (11):
- HDAC1 (histone deacetylase 1): Histone deacetylase 1
- SAP30 (Sin3A associated protein 30): Histone deacetylase complex subunit SAP30
- SUDS3 (SIN3A corepressor complex component SDS3): Sin3 histone deacetylase corepressor complex component SDS3
- SAP18 (Sin3A associated protein 18): Histone deacetylase complex subunit SAP18
- SAP130 (Sin3A associated protein 130): Histone deacetylase complex subunit SAP130
- ARID4B (AT-rich interaction domain 4B): AT-rich interactive domain-containing protein 4B
- HDAC2 (histone deacetylase 2): Histone deacetylase 2
- SIN3A (SIN3 transcription regulator family member A): Paired amphipathic helix protein Sin3a
- RBBP7 (RB binding protein 7, chromatin remodeling factor): Histone-binding protein RBBP7
- SAP25 (Sin3A associated protein 25): Histone deacetylase complex subunit SAP25
- RBBP4 (RB binding protein 4, chromatin remodeling factor): Histone-binding protein RBBP4

Complex: SIN3-SAP25 complex
Functions: nucleus; DNA topological change; protein deacetylation; negative regulation of DNA-templated transcription; chromosome organization
